An enzyme

Reaction
* 4-hydroxy-2-oxoheptanedioate = pyruvate + succinate semialdehyde

Reactions in KEGG
* Succinate semialdehyde + Pyruvate <=> 2,4-Dihydroxyhept-2-enedioate (R01647)
* 4-Hydroxy-2-oxo-heptanedioate <=> Succinate semialdehyde + Pyruvate (R01645)

Substrates
* 4-hydroxy-2-oxoheptanedioate

Products
* pyruvate; succinate semialdehyde

Pathways
* Tyrosine metabolism (map00350)
* Metabolic pathways (map01100)
* Microbial metabolism in diverse environments (map01120)

The enzyme described above: 4-hydroxy-2-oxoheptanedioate aldolase
EC 4.1.2.52
Class: Lyases > Carbon-carbon lyases > Aldehyde-lyases
Systematic name: 4-hydroxy-2-oxoheptanedioate succinate-semialdehyde-lyase (pyruvate-forming)
Also called: 2,4-dihydroxyhept-2-enedioate aldolase; HHED aldolase; 4-hydroxy-2-ketoheptanedioate aldolase; HKHD aldolase; HpcH; HpaI; 4-hydroxy-2-oxoheptanedioate succinate semialdehyde lyase (pyruvate-forming)

Comment
* Requires Co2+ or Mn2+ for activity. The enzyme is also able to catalyse the aldol cleavage of 4-hydroxy-2-oxopentanoate and 4-hydroxy-2-oxohexanoate, and can use 2-oxobutanoate as carbonyl donor, with lower efficiency. In the reverse direction, is able to condense a range of aldehyde acceptors with pyruvate. The enzyme from the bacterium Escherichia coli produces a racemic mixture of (4R)- and (4S)-hydroxy-2-oxoheptanedioate [4].

Orthologs
* 4-hydroxy-2-oxoheptanedioate aldolase (hpaI, hpcH, K02510)

History
* EC 4.1.2.52 created 2013

References
* Wang W and Seah SY. Purification and biochemical characterization of a pyruvate-specific class II aldolase, HpaI. Biochemistry 44:9447-55 (2005) PMID:15996099
* Rea D et al. Structure and mechanism of HpcH: a metal ion dependent class II aldolase from the homoprotocatechuate degradation pathway of Escherichia coli. J Mol Biol 373:866-76 (2007) PMID:17881002
* Wang W and Seah SY. The role of a conserved histidine residue in a pyruvate-specific Class II aldolase. FEBS Lett 582:3385-8 (2008) PMID:18775708
* Wang W et al. Comparison of two metal-dependent pyruvate aldolases related by convergent evolution: substrate specificity, kinetic mechanism, and substrate channeling. Biochemistry 49:3774-82 (2010) PMID:20364820
